malononitrilamide 279
Rattus norvegicus, Comparative Toxicogenomics Database, MeSH C115283

Malononitrilamide 279 results in decreased activity of protein:
- Dhodh (PMID 9802339)
